Reaction: L-gamma-Glutamyl-L-norleucine (MNXM168121) + ADP (MNXM40333) + phosphate (MNXM9) = L-2-aminohexanoate (MNXM3290) + ATP (MNXM3) + L-glutamate (MNXM741173)
Not balanced or not checked.

The same reaction in each source database:
- SABIO-RK: ATP + L-Glutamate + L-Norleucine = ADP + Phosphate + L-gamma-Glutamyl-L-norleucine

Names: glutamate--cysteine ligase
EC numbers: 6.3.2.2 (glutamate--cysteine ligase)
Source identifiers: SABIO-RK 7209
MetaNetX MNXR133283
